Regulator: ZNF385D (zinc finger protein 385D)
Species: Homo sapiens
Database: CollecTRI2
Regulator class: DNA-binding transcription factor
Content: signed links from curated resources and from text mining of abstracts (ExTRI2); counts in brackets are statements of an increase or a decrease

Targets with no sign in the literature, given a positive sign by the database's default rules (1):
- MYBL2 (MYB proto-oncogene like 2): ExTRI2; PMID 35135230
